Pathway figure: Serrated neoplasia routes
Paper: From Crypts to Cancer: A Holistic Perspective on Colorectal Carcinogenesis and Therapeutic Strategies. Ehsan Gharib, et al. Int J Mol Sci. 2024 Sep;25(17). PMC11395697, F3
Text mining of the figure suggests these Homo sapiens genes: MGMT, KRAS, MLH1, BRAF

Caption: The serrated neoplasia routes. (A) The traditional serrated pathway begins with a KRAS mutation in normal colonic mucosa, leading to the formation of a traditional serrated adenoma (TSA). Further MGMT methylation and other TSG (tumor suppressor gene) methylation events promote the progression to TSA-HGD (traditional serrated adenoma–high grade dysplasia). Subsequent accumulation of genetic alterations results in the development of serrated adenocarcinoma (SAC), which can exhibit either an MSI-L/CMP-L (microsatellite instability–low/CpG island methylator phenotype–low) or MSS/CMP-L (microsatellite stable/CpG island methylator phenotype–low) molecular profile, indicative of invasive colorectal cancer (CRC). (B) The sessile serrated pathway initiates with a BRAF mutation in normal colonic mucosa, leading to the formation of sessile serrated lesions (SSL). Further MLH1 methylation and other TSG methylation events promote the progression to SSL-HGD (sessile serrated lesion–high grade dysplasia). Subsequent accumulation of genetic alterations results in the development of serrated adenocarcinoma (SAC), which can exhibit either an MSI-L/CMP-H (microsatellite instability–low/CpG island methylator phenotype–high) or MSI-H/CMP-H (microsatellite instability–high/CpG island methylator phenotype–high) molecular profile, indicative of invasive CRC. Figure created using BioRender
